(3R)-hydroxyoctanoyl-[ACP] (cpd43275) in ModelSEED biochemistry

Formed in:
- NADPH + H+ + 3-oxooctanoyl-acp <=> NADP + (3R)-hydroxyoctanoyl-[ACP] (rxn51449)
Consumed in:
- (3R)-hydroxyoctanoyl-[ACP] <=> H2O + (2E)-Octenoyl-[acp] (rxn51450)